Organism: Bacillus subtilis 168
Source: SubtiWiki functional category

Genes and their functions:
- kinA (BSU_13990): initiation of sporulation
   product: two-component sensor kinase
   reaction: autophosphorylation, phosphorylation of spo0F; mainly active in the older, inner regions of a colony (with kinB) [PMID 21097618]; ATP + protein L-histidine => ADP + protein N-phospho-L-histidine (according to UniProt)
   effectors: interaction with pxpB or sda inhibits autophosphorylation of kinA [PMID 9334321, 15023339]; autophosphorylation is inhibited by sivA and bslA [PMID 23335417]; activated by interaction with NAD(+) that indicated poor respiratory activity of the cell [PMID 23599347], this has been falsified [PMID 28449380]
   modification: autophosphorylation on a His residue
   localization: cytoplasm
- kinB (BSU_31450): initiation of sporulation
   product: two-component sensor kinase
   reaction: autophosphorylation, phosphorylation of spo0F; mainly active in the older, inner regions of a colony (with kinA) [PMID 21097618]; senses potassium level in the medium during initiation of sliding [PMID 26152584]; senses changes in respiratory activity [PMID 23599347]; senses nutrient starvation in MM medium to initiate sporulation [PMID 29314743]; ATP + protein L-histidine => ADP + protein N-phospho-L-histidine (according to UniProt)
   effectors: activity is triggered at low respiratory activity, this depends on a functional interaction with the respiration apparatus [PMID 23599347]
   modification: autophosphorylation on a His residue
   localization: cell membrane (integral membrane protein) [PMID 23599347]
- kinC (BSU_14490): initiation of sporulation
   product: two-component sensor kinase
   reaction: autophosphorylation, phosphorylation and dephosphorylation of spo0F as part of the phosphorelay [PMID 35012345]; direct phosphorylation of spo0A [PMID 19114652]; mainly active in the younger, outer regions of a colony (with kinD) [PMID 21097618]; phosphorylates spo0A in response to the presence of surfactin [PMID 22882210], this has been refuted [PMID 25701730]; required for initiation of sliding together with kinB [PMID 26152584]
   effectors: activity is triggered by potassium leakage [PMID 19114652], this has been refuted [PMID 25701730]; activity is triggered by polyisoprenoid lipids formed by yisP [PMID 20713508]; activity is stimulated by the interaction with floT [PMID 26297017]
   modification: autophosphorylation on a His residue
   localization: cell membrane (Heterogeneous) [PMID 16479537]; co-localizes with floT in discrete foci in the membrane [PMID 20713508]; the localization of kinC in membrane microdomains depends on floA and floT [PMID 22882210], this has been refuted [PMID 25701730]
- kinD (BSU_13660): initiation of sporulation
   product: two-component sensor kinase
   reaction: autophosphorylation, phosphorylation of spo0F, regulates the onset of sporulation by inhibiting the activity of spo0A until matrix, or a component therein, is sensed PubMed; dual role as a phosphatase or a kinase, activity is linked to the presence of extracellular matrix in the biofilms [PMID 20689749]; mainly active in the younger, outer regions of a colony (with kinC) [PMID 21097618]; ATP + protein L-histidine => ADP + protein N-phospho-L-histidine (according to UniProt)
   effectors: activity is stimulated by direct or indirect interaction with med [PMID 21622736]; may respond to the presence of extracellular glycerol bioRxiv; L-malate seems to trigger KinD activity [PMID 22716461], but this effect may be indirect due to the excretion of pyruvate that directly binds the extracytoplasmic sensing domain of KinD [PMID 23436677]; kinase activity is triggered and phosphatase activity is decreased by increased osmotic pressure [PMID 22882172]; activity is triggered in the presence of glycerol + manganese [PMID 23564171]
   modification: autophosphorylation on a His residue
   localization: cell membrane (according to UniProt)
- kinE (BSU_13530): initiation of sporulation
   product: two-component sensor kinase
   reaction: autophosphorylation, phosphorylation of spo0F; ATP + protein L-histidine => ADP + protein N-phospho-L-histidine (according to UniProt)
   modification: autophosphorylation on a His residue

Category: The kinases

Parent categories: Lifestyles > Sporulation > phosphorelay
